A mathematical model (Mammalia)

Compartments: Cytoplasm (size 1) GO:0005737; Endoplasmic Reticulum (size 1) GO:0005783

Species
- Cytoplasmic Calcium [Cytoplasm]: symbol X; initial 0.1; CHEBI:29108; KEGG C00076
- Calcium in ER [Endoplasmic Reticulum]: symbol Y; initial 1.5; CHEBI:29108; KEGG C00076
- IP3 [Cytoplasm]: symbol Z; initial 0.1; CHEBI:16595; KEGG C01245

Reactions
1. vin: (nothing) => Cytoplasmic Calcium [Cytoplasm]
   rate = compartment * vin
   GO:0007204, GO:0006816
2. Calcium export from cell: Cytoplasmic Calcium [Cytoplasm] => (nothing)
   rate = compartment * kout * X
   GO:0051481
3. CICR: Calcium in ER [Endoplasmic Reticulum] => Cytoplasmic Calcium [Cytoplasm]
   modifier: IP3 [Cytoplasm] (raises the rate)
   rate = ER * 4 * vM3 * k_CaA^n * X^n / ((X^n + k_CaA^n) * (X^n + k_CaI^n)) * Z^m / (Z^m + kip3^m) * (Y - X)
   GO:0048763
4. serca: Cytoplasmic Calcium [Cytoplasm] => Calcium in ER [Endoplasmic Reticulum]
   rate = compartment * vM2 * X^2 / (X^2 + k2^2)
   GO:0005388
5. Leak flux: Calcium in ER [Endoplasmic Reticulum] => Cytoplasmic Calcium [Cytoplasm]
   rate = ER * kf * (Y - X)
   GO:0022840, GO:0007204
6. PLC: (nothing) => IP3 [Cytoplasm]
   modifier: Cytoplasmic Calcium [Cytoplasm] (raises the rate)
   rate = compartment * vp * X^2 / (X^2 + kp^2)
   GO:0004435, GO:0032957
7. IP3 degradation: IP3 [Cytoplasm] => (nothing)
   rate = compartment * kdeg * Z

Parameters
vin = 0.05 uM sec 1; kout = 0.5 sec 1; vM3 = 40 sec 1; k_CaA = 0.15 uM; n = 2.02; k_CaI = 0.15 uM; m = 2.2; kip3 = 0.1 uM; vM2 = 15 uM sec 1; k2 = 0.1 uM; kf = 0.5 sec 1; vp = 0.05 uM sec 1
kp = 0.3 uM; kdeg = 0.08 sec 1

This is Lavrentovich2008_Ca_Oscillations (BioModels BIOMD0000000184).

Organism: Mammalia
Publication: PMID 18275973
Annotated as: GO:0019722

The model reproduces the time profile of cytoplasmic Calcium as depicted in Fig 3 of the paper. Model successfully reproduced using Jarnac and MathSBML.